UMP biosynthesis via salvage pathway in Halalkalibacterium halodurans (strain ATCC BAA-125 / DSM 18197 / FERM 7344 / JCM 9153 / C-125) (Bacillus halodurans)

Class: Pyrimidine metabolism

Sub-pathway: UMP from uracil
Step 1 of 1: Uracil phosphoribosyltransferase, gene upp (BH3764), UniProt Q9K6G5, EC 2.4.2.9
  UMP + diphosphate = 5-phospho-alpha-D-ribose 1-diphosphate + uracil [RHEA:13017]
  Cofactors: Mg(2+)
  Regulation: Allosterically activated by GTP.
  Evidence for the pathway: by sequence model

Sub-pathway: UMP from uridine
Step 1 of 1: Uridine kinase, gene udk (BH1275), UniProt Q9KDD8, EC 2.7.1.48
  uridine + ATP = UMP + ADP + H(+) [RHEA:16825]
  cytidine + ATP = CMP + ADP + H(+) [RHEA:24674]
  Location: Cytoplasm
  Evidence for the pathway: by sequence model
